Globoside NeuGcNeuGc-GalGb4Cer (t18:0)

SwissLipids class SLM:000758258.
Synonyms: alpha-NeuGc-(2->8)-alpha-NeuGc-(2->3)-beta-D-Gal-(1->3)-beta-D-GalNAc-(1->3)-alpha-D-Gal-(1->4)-beta-D-Gal-(1->4)-beta-D-Glc-(1<->1')-ceramide(t18:0)
Parent class: Globoside NeuGcNeuGc-GalGb4Cer
Formula: C73H123N4O47R
SMILES: [C@H]([C@@H]([C@@H](CCCCCCCCCCCCCC)O)O)(NC(=O)*)CO[C@@H]1O[C@@H]([C@@H](O[C@@H]2O[C@@H]([C@H](O[C@@H]3[C@@H]([C@@H](O[C@H]4[C@@H]([C@H]([C@@H](O)[C@H](O4)CO)O[C@@H]5O[C@@H]([C@H](O)[C@@H]([C@H]5O)O[C@]6(O[C@]([C@@H]([C@H](C6)O)NC(CO)=O)([C@@H]([C@H](O[C@]7(O[C@]([C@@H]([C@H](C7)O)NC(CO)=O)([C@@H]([C@@H](CO)O)O)[H])C(=O)[O-])CO)O)[H])C([O-])=O)CO)NC(C)=O)[C@H]([C@H](O3)CO)O)O)[C@@H]([C@H]2O)O)CO)[C@@H]([C@H]1O)O)CO
ChEBI: CHEBI:141176
Lipid structures in the class: 85